perillyl alcohol
Mesocricetus auratus, Comparative Toxicogenomics Database, MeSH C032208

Perillyl alcohol results in increased stability of protein:
- HMGCR (PMID 12514264)

Interactions in context:
- [perillyl alcohol co-treated with 25-hydroxycholesterol] inhibits the reaction [Lovastatin results in increased expression of HMGCR mRNA] (PMID 12514264)
- [perillyl alcohol co-treated with 25-hydroxycholesterol] inhibits the reaction [Lovastatin results in increased expression of HMGCR protein] (PMID 12514264)
- perillyl alcohol inhibits the reaction [Lovastatin results in increased expression of HMGCR protein] (PMID 12514264)
